pyrimidine nucleobases salvage I

Organisms with evidence: Escherichia coli str. K-12 substr. MG1655, Saccharomyces cerevisiae, Arabidopsis thaliana
Source: MetaCyc

Steps:
1. 5-phospho-α-D-ribose 1-diphosphate + uracil => diphosphate + UMP (EC 2.4.2.9; URACIL-PRIBOSYLTRANS-RXN)
   enzyme: uracil phosphoribosyltransferase [Escherichia coli], encoded by upp (b2498); cofactors: Mg2+; activated by ppGpp, GTP; inhibited by 5-fluorouracil (competitive), a uridine nucleotide; located in cytosol
   enzyme: uracil phosphoribosyltransferase [Saccharomyces cerevisiae], encoded by FUR1 (YHR128W); cofactors: Mg2+
   enzyme: uracil phosphoribosyltransferase [Arabidopsis thaliana], encoded by UPP (At3g53900); located in plastid

Genes (3): upp, FUR1, UPP

Identifier: PWY-7183
Synonyms: uracil salvage
Pathway class: Pyrimidine Nucleotide Salvage
Part of: pyrimidine nucleobases salvage II; superpathway of pyrimidine ribonucleosides salvage; superpathway of pyrimidine nucleobases salvage
Linked pathways: UMP -> UTP and CTP de novo biosynthesis
Expected taxonomic range: Fungi; Viridiplantae; Archaea; Bacteria
